A pathway in Homo sapiens.

How the pathway is wired (the order is not curated; it follows the arrows of the diagram):
1. BPTF inhibits MAZ (PMID 10727212)
2. phthalic acid inhibits QPRT (PMID 24038671)
3. ASPHD1 -- Function unclear Enzymatic activity dioxygenase activity
4. SPN binds EZR (PMID 9616160)
5. SPN binds MSN (PMID 9616160)
6. EZR -- Lymphocyte trafficking Lympthocyte polarization
7. Lymphocyte trafficking Lympthocyte polarization -- MSN
8. MAB21L4 (C16orf54) -- unknown function
9. ZG16 stimulates located in zymogen granule membrane involved in protein secretion [vesicle] (PMID 17307141)
10. PRRT2 stimulates [Neurotransmitter release cycle] (PMID 26598493, 31784983)
11. [Neurotransmitter release cycle] -- exact function unknown but involved in movement disorders in genetic epilepsies
12. PAGR1 binds PAXIP1:PAGR1 complex (PMID 19124460)
13. PAGR1 inhibits NR3C1 (PMID 23161582)
14. PAGR1 inhibits PPARG (PMID 23161582)
15. PAGR1 inhibits [Glucocorticoid receptor pathway] (PMID 23161582)
16. PAXIP1:PAGR1 complex stimulates KMT2C:KMT2D complex (PMID 19124460)
17. KMT2C:KMT2D complex stimulates [Histone modifications] (PMID 19124460)
18. [Histone modifications] inhibits [Glucocorticoid receptor pathway]
19. MVP binds ESR1 (inhibited by Sodium molybdate; PMID 9628887)
20. MVP binds PTEN (PMID 12177006)
21. MVP binds PARP4 (PMID 10477748)
22. SEZ6L2 -- Function unclear involved in neuronal ER trafficking
23. (quinolinate, 5-phospho-α-D-ribose 1-diphosphate) is converted to (nicotinate β-D-ribonucleotide, diphosphate(3−), CO₂) (catalysed by QPRT; PMID 9473669, 17868694, 24038671)
24. (nicotinate β-D-ribonucleotide, diphosphate(3−), CO₂) stimulates [NAD+ biosynthesis]
25. SIAH1 binds KIF22 (stimulated by mitosis; PMID 11146551)
26. KIF22 leads to degradation (stimulated by mitosis)
27. (CDP-diacylglycerol(2−), myo-inositol) is converted to (cytidine 5'-monophosphate(2−), H⁺, 1-phosphatidyl-1D-myo-inositol(1−)) (catalysed by CDIPT; Rhea 11580; PMID 9407135)
28. excitotoxic to neurons -- quinolinate
29. Transcription factor regulating mesoderm specification mesoderm segmentation (in zebrafish) -- TBX6
30. involved in sperm and egg fusion -- FIMP (FIMP1)
31. Stress stimulates TAOK2 (PMID 11279118)
32. TAOK2 stimulates MAP2K6 (PMID 11279118)
33. TAOK2 stimulates MAP2K3 (PMID 11279118)
34. IGFBP3 binds TMEM219 (PMID 20353938)
35. TMEM219 stimulates CASP8 (PMID 20353938)
36. CASP8 stimulates [Apoptosis] (PMID 20353938)
37. TP53 stimulates YPEL3 (PMID 19946469, 15556292)
38. YPEL3 stimulates [Oncogene Induced Senescence]
39. GDPD3 needs Ca²⁺ (PMID 27637550)
40. PPP4C binds PPP4R3B:PPP4R3A:Phosphoprotein Phosphatase 4 complex:PPP4R4:PPP4R2:PPP4R1:PPP4R3C:PPP4C complex (PMID 18715871)
41. PPP4C binds PPP2CA (PMID 18715871)
42. PPP4C binds PPP2CB (PMID 18715871)
43. PPP4C binds CCDC6 (PMID 18715871)
44. PPP4C binds IGBP1 (PMID 18715871)
45. PPP4C binds PPP2R1A (PMID 18715871)
46. PPP4C binds PPP2R5D (PMID 18715871)
47. PPP4C binds CCT2 (PMID 18715871)
48. PPP4C binds CCT3 (PMID 18715871)
49. PPP4C binds CCT4 (PMID 18715871)
50. PPP4C binds CCT5 (PMID 18715871)
51. PPP4C binds CCT6A (PMID 18715871)
52. PPP4C binds CCT7 (PMID 18715871)
53. ALDOA leads to [Glycolysis and Gluconeogenesis]
54. MAPK3 stimulates [MAPK cascade]
55. CORO1A binds Actin (PMID 7758584)
56. CORO1A leads to [Clathrin-mediated endocytosis]
57. HIRIP3 binds Histone (PMID 9710638)
58. HIRIP3 binds HIRA (PMID 9710638)
59. HIRA leads to [22q11.2 DS pathway]
60. INO80E binds INO80 complex (PMID 28847827)
61. INO80 complex leads to ([Nucleotide Excision Repair], [DNA Mismatch Repair], [DNA replication]) (PMID 28847827)
62. DOC2A binds UNC13B (stimulated by Diacylglycerol; PMID 27526206)
63. DOC2A binds UNC13A (stimulated by Diacylglycerol; PMID 27526206)
64. UNC13B stimulates [Synaptic vesicle release] (requires Ca²⁺; PMID 27526206)
65. UNC13A stimulates [Synaptic vesicle release] (requires Ca²⁺; PMID 27526206)
66. (H₂O, 1-hexadecanoyl-sn-glycero-3-phosphocholine) is converted to (choline, 1-palmitoyl-sn-glycerol 3-phosphate(2−), H⁺) (catalysed by GDPD3; Rhea 38975)
67. (stearoyl-CoA(4−), sphingosine(1+)) is converted to (coenzyme A(4−), N-octadecanoylsphingosine, H⁺) (catalysed by TLCD3B; Rhea 36691; PMID 12912983, 23275342)
68. (H₂O, 1-hexadecanoyl-sn-glycero-3-phosphocholine) is converted to (hexadecanoate, choline alfoscerate, H⁺) (catalysed by GDPD3; Rhea 40435; PMID 27637550)
69. KCTD13 deficient mice - synaptic formation - mature spine density in hippocampus -- KCTD13 (PMID 30590535)
70. KCTD13 binds PCNA (PMID 11593007)
71. PCNA -- [DNA replication]
72. (icosanoyl-CoA(4−), sphingosine(1+)) is converted to (coenzyme A(4−), N-icosanoylsphingosine, H⁺) (catalysed by TLCD3B; Rhea 45284; PMID 23275342)
73. (1-(1Z-octadecenyl)-sn-glycero-3-phospho- (N-hexadecanoyl)ethanolamine(1−), H₂O) is converted to (palmitoyl ethanolamide, 1-(1Z-octadecenyl)-sn-glycero-3-phosphate(2−), H⁺) (catalysed by GDPD3; Rhea 53184; PMID 27637550)
74. (palmitoyl-CoA(4−), sphingosine(1+)) is converted to (coenzyme A(4−), N-hexadecanoylsphingosine, H⁺) (catalysed by TLCD3B; Rhea 36687; PMID 12912983, 23275342, 31916624)
75. HDAC3 is converted to HDAC3 (catalysed by PPP4R3B:PPP4R3A:Phosphoprotein Phosphatase 4 complex:PPP4R4:PPP4R2:PPP4R1:PPP4R3C:PPP4C complex; PMID 15805470)
76. REL is converted to REL (catalysed by PPP4R3B:PPP4R3A:Phosphoprotein Phosphatase 4 complex:PPP4R4:PPP4R2:PPP4R1:PPP4R3C:PPP4C complex; PMID 9837938)
77. (N-arachidonoyl-1-oleoyl-sn- glycero-3-phosphoethanolamine(1−), H₂O) is converted to (1-oleoyl-sn-glycero-3-phosphate(2−), anandamide, H⁺) (catalysed by GDPD3; Rhea 45544; PMID 27637550)
78. TRAF6 is converted to TRAF6 (catalysed by PPP4R3B:PPP4R3A:Phosphoprotein Phosphatase 4 complex:PPP4R4:PPP4R2:PPP4R1:PPP4R3C:PPP4C complex; PMID 25134449, 18634786)
79. TRAF6 stimulates NFKB1 (PMID 25134449)
80. TRAF2 is converted to TRAF2 (catalysed by PPP4R3B:PPP4R3A:Phosphoprotein Phosphatase 4 complex:PPP4R4:PPP4R2:PPP4R1:PPP4R3C:PPP4C complex; PMID 25134449)
81. TRAF2 stimulates NFKB1 (PMID 25134449)
82. (N,1-dioleoyl-sn-glycero- 3-phosphoethanolamine(1−), H₂O) is converted to (oleoyl ethanolamide, H⁺, 1-oleoyl-sn-glycero-3-phosphate(2−)) (catalysed by GDPD3; Rhea 56460; PMID 27637550)
83. β-D-fructofuranose 1,6-bisphosphate(4−) is converted to (D-glyceraldehyde 3-phosphate(2−), glycerone phosphate(2−)) (catalysed by ALDOA; Rhea 14729)
84. (N-palmitoyl-1-oleoyl-sn-glycero- 3-phosphoethanolamine(1−), H₂O) is converted to (palmitoyl ethanolamide, 1-oleoyl-sn-glycero-3-phosphate(2−), H⁺) (catalysed by GDPD3; Rhea 53168; PMID 27637550)
85. (lysophosphatidylcholine O-16:0/0:0, H₂O) is converted to (1-hexadecyl-sn-glycero-3-phosphate(2−), choline, H⁺) (catalysed by GDPD3; Rhea 41143; PMID 27637550)

Also drawn, without a connecting line: hsa-mir-3680-2 (MIR3680-2)

Members (75): MIR3680-2, PARP4, SEZ6L2, KMT2C, TAOK2, CASP8, MSN, PPARG, FIMP1, CCT5, UNC13B, TLCD3B, MAP2K6, TCP1, PAXIP1, HIRIP3, PPP2CB, CCT2, CCT6B, PPP4R3B, TMEM219, EZR, SIAH1, PRRT2, PPP4R3A, NFKB1, PAGR1, ALDOA, PPP2CA, REL, CCT8, HDAC3, PPP4C, CDIPT, CCT7, DOC2A, ZG16, MAP2K3, PTEN, PPP2R1A, CCT6A, BPTF, ASPHD1, HIRA, PCNA, SPN, PPP4R4, PPP2R5D, KMT2D, INO80E, QPRT, TRAF6, MAZ, CCDC6, NR3C1, PPP4R2, CCT4, PPP4R1, C16orf54, KIF22, MVP, IGFBP3, ESR1, IGBP1, KCTD13, UNC13A, PPP4R3C, CCT3, TRAF2, CORO1A, TBX6, TP53, YPEL3, GDPD3, MAPK3

Compounds: cytidine 5'-monophosphate(2−) (ChEBI 60377), H⁺ (ChEBI 15378), nicotinate β-D-ribonucleotide (ChEBI 57502), phthalic acid (CHEBI:29069), stearoyl-CoA(4−) (ChEBI 57394), D-glyceraldehyde 3-phosphate(2−) (ChEBI 59776), Ca²⁺ (CHEBI:29108), sphingosine(1+) (ChEBI 57756), CDP-diacylglycerol(2−) (ChEBI 58332), Diacylglycerol (CHEBI:18035), Sodium molybdate (CHEBI:75215), glycerone phosphate(2−) (ChEBI 57642), 1-phosphatidyl-1D-myo-inositol(1−) (ChEBI 57880), coenzyme A(4−) (ChEBI 57287), diphosphate(3−) (ChEBI 33019), N-octadecanoylsphingosine (ChEBI 72961), quinolinate (CHEBI:29959), myo-inositol (ChEBI 17268), β-D-fructofuranose 1,6-bisphosphate(4−) (ChEBI 32966), CO₂ (CHEBI:16526), 5-phospho-α-D-ribose 1-diphosphate (ChEBI 58017), N-icosanoylsphingosine (ChEBI 72962), N-hexadecanoylsphingosine (ChEBI 72959), icosanoyl-CoA(4−) (ChEBI 57380), palmitoyl-CoA(4−) (ChEBI 57379), hexadecanoate (ChEBI 7896), N-arachidonoyl-1-oleoyl-sn- glycero-3-phosphoethanolamine(1−) (ChEBI 85223), H₂O (ChEBI 15377), palmitoyl ethanolamide (ChEBI 71464), 1-(1Z-octadecenyl)-sn-glycero-3-phospho- (N-hexadecanoyl)ethanolamine(1−) (ChEBI 137009), choline alfoscerate (ChEBI 16870), 1-oleoyl-sn-glycero-3-phosphate(2−) (ChEBI 74544), choline (ChEBI 15354), 1-hexadecanoyl-sn-glycero-3-phosphocholine (ChEBI 72998), 1-palmitoyl-sn-glycerol 3-phosphate(2−) (ChEBI 57518), N,1-dioleoyl-sn-glycero- 3-phosphoethanolamine(1−) (ChEBI 85222), 1-(1Z-octadecenyl)-sn-glycero-3-phosphate(2−) (ChEBI 137017), 1-hexadecyl-sn-glycero-3-phosphate(2−) (ChEBI 77580), N-palmitoyl-1-oleoyl-sn-glycero- 3-phosphoethanolamine(1−) (ChEBI 85217), lysophosphatidylcholine O-16:0/0:0 (ChEBI 64496), oleoyl ethanolamide (ChEBI 71466), anandamide (ChEBI 2700)

Pathway name: 16p11.2 proximal deletion syndrome
Organism: Homo sapiens. WikiPathways WP4949.
Classified as: disease pathway; chromosomal deletion syndrome; genetic disease; chromosome 16p11.2 deletion syndrome

16p11.2 proximal deletion syndrome is a rare genetic disorder (copy number variation) caused by a deletion in the region of chromosome 16 from 29,592,751 to 30,190,593 bp (GRCh37). The breakpoints are from: Dell'Edera 2018 PMID: 29609622.

Linked pathways: Histone modifications; DNA replication; NAD+ biosynthesis; Nucleotide Excision Repair; Clathrin-mediated endocytosis; Glucocorticoid receptor pathway; Glycolysis and Gluconeogenesis; Apoptosis; DNA Mismatch Repair; Synaptic vesicle release; MAPK cascade; Neurotransmitter release cycle; 22q11.2 DS pathway; Oncogene Induced Senescence
Diagram labels: RNA gene; Vault formation; Chromosome 16: 30,190,593; stress induced cell cycle arrest and apoptosis
Notes on components:
- Chaperonin-containing T-complex: Complex Portal
- SPN: Leukosialin also known as sialophorin or CD43
References:
- Kickhoefer VA et al. (1999) The 193-kD vault protein, VPARP, is a novel poly(ADP-ribose) polymerase. J Cell Biol. PMID 10477748
- Zhang Z et al. (2013) PA1 protein, a new competitive decelerator acting at more than one step to impede glucocorticoid receptor-mediated transactivation. J Biol Chem. PMID 23161582
- He H et al. (2001) A tumor necrosis factor alpha- and interleukin 6-inducible protein that interacts with the small subunit of DNA polymerase delta and proliferating cell nuclear antigen. Proc Natl Acad Sci U S A. PMID 11593007
- Poli J et al. (2017) The INO80 remodeller in transcription, replication and repair. Philos Trans R Soc Lond B Biol Sci. PMID 28847827
- Hadweh P et al. (2014) The PP4R1 subunit of protein phosphatase PP4 targets TRAF2 and TRAF6 to mediate inhibition of NF-κB activation. Cell Signal. PMID 25134449
- Papandreou A et al. (2020) The expanding spectrum of movement disorders in genetic epilepsies. Dev Med Child Neurol. PMID 31784983
- Malik SS et al. (2014) The crystal structure of human quinolinic acid phosphoribosyltransferase in complex with its inhibitor phthalic acid. Proteins. PMID 24038671
- Miyazaki T et al. (2006) Disturbance of cerebellar synaptic maturation in mutant mice lacking BSRPs, a novel brain-specific receptor-like protein family. FEBS Lett. PMID 16814779
- Fujihara Y et al. (2020) Spermatozoa lacking Fertilization Influencing Membrane Protein (FIMP) fail to fuse with oocytes in mice. Proc Natl Acad Sci U S A. PMID 32295885
- Yu Z et al. (2002) PTEN associates with the vault particles in HeLa cells. J Biol Chem. PMID 12177006
- Chen GI et al. (2008) PP4R4/KIAA1622 forms a novel stable cytosolic complex with phosphoprotein phosphatase 4. J Biol Chem. PMID 18715871
- Zhang X et al. (2005) Histone deacetylase 3 (HDAC3) activity is regulated by interaction with protein serine/threonine phosphatase 4. Genes Dev. PMID 15805470
- Gong Z et al. (2009) Accumulation of Pax2 transactivation domain interaction protein (PTIP) at sites of DNA breaks via RNF8-dependent pathway is required for cell survival after DNA damage. J Biol Chem. PMID 19124460
- Serrador JM et al. (1998) CD43 interacts with moesin and ezrin and regulates its redistribution to the uropods of T lymphocytes at the cell-cell contacts. Blood. PMID 9616160
- Arbogast T et al. (2019) Kctd13-deficient mice display short-term memory impairment and sex-dependent genetic interactions. Hum Mol Genet. PMID 30590535
- Riebeling C et al. (2003) Two mammalian longevity assurance gene (LAG1) family members, trh1 and trh4, regulate dihydroceramide synthesis using different fatty acyl-CoA donors. J Biol Chem. PMID 12912983
- Yamashita-Sugahara Y et al. (2013) Fam57b (family with sequence similarity 57, member B), a novel peroxisome proliferator-activated receptor γ target gene that regulates adipogenesis through ceramide synthesis. J Biol Chem. PMID 23275342
- Hu MC et al. (1998) Protein phosphatase X interacts with c-Rel and stimulates c-Rel/nuclear factor kappaB activity. J Biol Chem. PMID 9837938
- Windner SE et al. (2012) Fss/Tbx6 is required for central dermomyotome cell fate in zebrafish. Biol Open. PMID 23213474
- Chen Z et al. (2001) Regulation of stress-responsive mitogen-activated protein (MAP) kinase pathways by TAO2. J Biol Chem. PMID 11279118
- Suzuki K et al. (1995) Molecular cloning of a novel actin-binding protein, p57, with a WD repeat and a leucine zipper motif. FEBS Lett. PMID 7758584
- Lorain S et al. (1998) Core histones and HIRIP3, a novel histone-binding protein, directly interact with WD repeat protein HIRA. Mol Cell Biol. PMID 9710638
- Hosono K et al. (2004) Identification and characterization of a novel gene family YPEL in a wide spectrum of eukaryotic species. Gene. PMID 15556292
- Windner SE et al. (2015) Tbx6, Mesp-b and Ripply1 regulate the onset of skeletal myogenesis in zebrafish. Development. PMID 25725067
- Abbondanza C et al. (1998) Interaction of vault particles with estrogen receptor in the MCF-7 breast cancer cell. J Cell Biol. PMID 9628887
- Rahman IA et al. (2016) Calcium-dependent generation of N-acylethanolamines and lysophosphatidic acids by glycerophosphodiesterase GDE7. Biochim Biophys Acta. PMID 27637550
- Böhme MA et al. (2016) Active zone scaffolds differentially accumulate Unc13 isoforms to tune Ca(2+) channel-vesicle coupling. Nat Neurosci. PMID 27526206
- Liu H et al. (2007) Structural and kinetic characterization of quinolinate phosphoribosyltransferase (hQPRTase) from homo sapiens. J Mol Biol. PMID 17868694
- Ebrahimi-Fakhari D et al. (2015) The evolving spectrum of PRRT2-associated paroxysmal diseases. Brain. PMID 26598493
- Lykidis A et al. (1997) The role of CDP-diacylglycerol synthetase and phosphatidylinositol synthase activity levels in the regulation of cellular phosphatidylinositol content. J Biol Chem. PMID 9407135
- Ingermann AR et al. (2010) Identification of a novel cell death receptor mediating IGFBP-3-induced anti-tumor effects in breast and prostate cancer. J Biol Chem. PMID 20353938
- Jordan-Sciutto KL et al. (2000) Fetal Alz-50 clone 1 (FAC1) protein interacts with the Myc-associated zinc finger protein (ZF87/MAZ) and alters its transcriptional activity. Biochemistry. PMID 10727212
- Germani A et al. (2000) SIAH-1 interacts with alpha-tubulin and degrades the kinesin Kid by the proteasome pathway during mitosis. Oncogene. PMID 11146551
- Chen L et al. (2008) Protein phosphatase 4 negatively regulates LPS cascade by inhibiting ubiquitination of TRAF6. FEBS Lett. PMID 18634786
- Jojima K et al. (2020) Biosynthesis of the anti-lipid-microdomain sphingoid base 4,14-sphingadiene by the ceramide desaturase FADS3. FASEB J. PMID 31916624
- Heminger K et al. (2009) Alterations in gene expression and sensitivity to genotoxic stress following HdmX or Hdm2 knockdown in human tumor cells harboring wild-type p53. Aging (Albany NY). PMID 19946469
- Zhou YB et al. (2007) hZG16, a novel human secreted protein expressed in liver, was down-regulated in hepatocellular carcinoma. Biochem Biophys Res Commun. PMID 17307141
- Fukuoka SI et al. (1998) Characterization and functional expression of the cDNA encoding human brain quinolinate phosphoribosyltransferase. Biochim Biophys Acta. PMID 9473669